Organism: Desulfosudis oleivorans (strain DSM 6200 / JCM 39069 / Hxd3) (Desulfococcus oleovorans)

Sub-pathway: L-histidine from 5-phospho-alpha-D-ribose 1-diphosphate
Step 1 of 9: ATP phosphoribosyltransferase, gene hisG (Dole_1118), UniProt A8ZXG7, EC 2.4.2.17
  1-(5-phospho-beta-D-ribosyl)-ATP + diphosphate = 5-phospho-alpha-D-ribose 1-diphosphate + ATP [RHEA:18473]
  Cofactors: Mg(2+)
  Regulation: Feedback inhibited by histidine.
  Location: Cytoplasm
  Evidence for the pathway: by sequence model
Step 3 of 9: Phosphoribosyl-AMP cyclohydrolase, gene hisI (Dole_1119), UniProt A8ZXG8, EC 3.5.4.19
  1-(5-phospho-beta-D-ribosyl)-5'-AMP + H2O = 1-(5-phospho-beta-D-ribosyl)-5-[(5-phospho-beta-D-ribosylamino)methylideneamino]imidazole-4-carboxamide [RHEA:20049]
  Cofactors: Mg(2+), Zn(2+)
  Location: Cytoplasm
  Function: Catalyzes the hydrolysis of the adenine ring of phosphoribosyl-AMP.
  Evidence for the pathway: by sequence model
Step 4 of 9: 1-(5-phosphoribosyl)-5-[(5-phosphoribosylamino)methylideneamino] imidazole-4-carboxamide isomerase, gene hisA (Dole_2154), UniProt A8ZUC6, EC 5.3.1.16
  1-(5-phospho-beta-D-ribosyl)-5-[(5-phospho-beta-D-ribosylamino)methylideneamino]imidazole-4-carboxamide = 5-[(5-phospho-1-deoxy-D-ribulos-1-ylimino)methylamino]-1-(5-phospho-beta-D-ribosyl)imidazole-4-carboxamide [RHEA:15469]
  Location: Cytoplasm
  Evidence for the pathway: by sequence model
Step 5 of 9: Imidazole glycerol phosphate synthase subunit HisF, gene hisF (Dole_0783), UniProt A8ZVD2, EC 4.3.2.10
  5-[(5-phospho-1-deoxy-D-ribulos-1-ylimino)methylamino]-1-(5-phospho-beta-D-ribosyl)imidazole-4-carboxamide + L-glutamine = D-erythro-1-(imidazol-4-yl)glycerol 3-phosphate + 5-amino-1-(5-phospho-beta-D-ribosyl)imidazole-4-carboxamide + L-glutamate + H(+) [RHEA:24793]
  Location: Cytoplasm
  Function: IGPS catalyzes the conversion of PRFAR and glutamine to IGP, AICAR and glutamate. The HisF subunit catalyzes the cyclization activity that produces IGP and AICAR from PRFAR using the ammonia provided by the HisH subunit.
  Evidence for the pathway: by sequence model
Step 6 of 9: Imidazoleglycerol-phosphate dehydratase, gene hisB (Dole_2155), UniProt A8ZUC7, EC 4.2.1.19
  D-erythro-1-(imidazol-4-yl)glycerol 3-phosphate = 3-(imidazol-4-yl)-2-oxopropyl phosphate + H2O [RHEA:11040]
  Location: Cytoplasm
  Evidence for the pathway: by sequence model

Pathway: L-histidine biosynthesis (amino-acid biosynthesis) in Desulfosudis oleivorans (strain DSM 6200 / JCM 39069 / Hxd3) (Desulfococcus oleovorans).
